enabled by lgr4 Drer
GO-CAM causal activity model. Organism: Danio rerio.

Activities:
1. activity of lgr4 [mutant phenotype: PMID 32493844]
   part of: hypothalamus gonadotrophin-releasing hormone neuron development [PMID 32493844]

Gene products: lgr4